Ras signaling pathway influences the outcome of oncolytic virus G207 insult in MPNST cells
Ras Signaling Influences Permissiveness of Malignant Peripheral Nerve Sheath Tumor Cells to Oncolytic Herpes. Faris Farassati, et al. Am J Pathol. 2008 Dec;173(6):1861-1872. PMC2626396, Figure 6

Ras signaling pathway influences the outcome of oncolytic virus G207 insult in MPNST cells. This diagram explains the influence of Ras signaling via its downstream effector pathways on permissiveness of MPNST cells to G207. In cells with low levels of Ras signaling, viral protein synthesis does not occur at an efficient level. However, exposure to virus does induce certain levels of apoptosis in these cells in part because of an inactive PI3K pathway failing to exert its anti-apoptotic effects. In cells with elevated levels of Ras signaling, however, efficient viral protein synthesis and activation of the PI3K pathway reduces the capability of cells to undergo apoptosis. The expected outcome of this scenario would be robust G207 replication and death of cells via lytic infection (necrosis).

Candidate Homo sapiens genes, from OCR of the figure and alias matching: PIK3CG, MAPK3, PIK3R4, MAPK1, MAPK8, PIK3CD, PIK3R5, KRAS, PIK3CA, PIK3CB, PIK3R6, HRAS, MAPK9, MAPK10, PIK3R3, NRAS
